KEGG_HISTIDINE_METABOLISM
Arabidopsis thaliana, PlantGSEA

Histidine metabolism

Collection: other

Genes (14):
- AAS (Pyridoxal phosphate (PLP)-dependent transferases superfamily protein)
- ALDH2B4 (aldehyde dehydrogenase 2B4)
- ALDH2B7 (aldehyde dehydrogenase 2B7)
- ALDH3I1 (aldehyde dehydrogenase 3I1)
- ALDH7B4 (aldehyde dehydrogenase 7B4)
- APG10 (Aldolase-type TIM barrel family protein)
- AT-HF (HIS HF)
- AT-IE (histidine biosynthesis bifunctional protein (HISIE))
- AT3G27180 (S-adenosyl-L-methionine-dependent methyltransferases superfamily protein)
- ATP-PRT2 (ATP phosphoribosyl transferase 2)
- EMB1075 (Pyridoxal phosphate (PLP)-dependent transferases superfamily protein)
- HDH (histidinol dehydrogenase)
- HISN5B (HISTIDINE BIOSYNTHESIS 5B)
- HISN6B (HISTIDINE BIOSYNTHESIS 6B)
